Possible Homo sapiens genes, matched automatically to the figure's text: PPARGC1A, PPARA, OMP, HMGCS2

Caption: . (A) Wiki Pathway analysis of overlapping upregulated DEG changes observed in both LDHA/B DKO and GPI KO in energy pathways. The PPARGC1A differential transcript changes were as follows: WT versus LDHA/B DKO: (FC +3.43, FDR p-Value<0.001); WT versus GPI KO: (FC +3.39, FDR p-Value <0.001). (B) Wiki Pathway analysis of overlapping up-regulated DEF changes observed in both LDHA/B DKO and GPI KO in the HMG-CoA pathway. The HMGCS2 differential transcript changes were as follows: WT versus LDHA/B DKO: (FC +3.43, FDR p-Value<0.001); WT versus GPI KO: (FC +3.39, FDR p-Value<0.001). In red are the down-regulated transcripts and in green the up-regulated transcripts. Filtered by fold change <-2 or >2, p-Value<0.05.
Paper: Whole-transcriptome Analysis of Fully Viable Energy Efficient Glycolytic-null Cancer Cells Established by Double Genetic Knockout of Lactate Dehydrogenase A/B or Glucose-6-Phosphate Isomerase. ELIZABETH MAZZIO, et al. Cancer Genomics Proteomics. 2020 Sep-Oct;17(5):469-497. PMC7472444, F6
Pathway figure: Whole-transcriptome Analysis of Fully Viable Energy Efficient Glycolytic-null Cancer Cells Established by Double Genetic Knockout of Lactate Dehydrogenase A/B or Glucose-6-Phosphate Isomerase
